Organism: Homo sapiens

Receptors in cell-cell communication lists:
1. CD151 (CD151 antigen): listed by Cellinker (via LIANA)
2. EGFR (Epidermal growth factor receptor): listed by Cellinker (via LIANA)
3. ERBB3 (Receptor tyrosine-protein kinase erbB-3): listed by Cellinker (via LIANA)

Ligand: ITGB4
Protein name: Integrin beta-4